# ArcR regulon

Organism: Staphylococcus aureus subsp. aureus N315
Source: RegPrecise 3
Regulator type: Transcription factor
Regulation mode: activator
Size: 5 genes in 1 operons
Method: comparative genomics reconstruction; positions are relative to the first gene's start codon

Regulated operons:
- arcA-arcB-arcD-arcC-arcR. Site: ATGTGAATATAATCACAT at -79 (score 6.4). Genes: arcA (SA2428): arginine deiminase; arcB (SA2427): ornithine carbamoyltransferase; arcD (SA2426): arginine/ornithine antiporter; arcC (SA2425): carbamate kinase; arcR (SA2424): transcription regulator of arginine catabolism, Crp/Fnr family.

Biological process: Arginine degradation
Effector: Arginine
Regulator family: CRP
Regulator locus tag: SA2424
Regulog: ArcR - Staphylococcaceae
